RHEA:60256: N(6)-methyl-L-lysyl(4)-[histone H3] + A + H2O = L-lysyl(4)-[histone H3] + formaldehyde + AH2

Left side:
- N(6)-methyl-L-lysyl(4)-[histone H3]: GENERIC:15543; reactive part N(6)-methyl-L-lysine residue (CHEBI:61929, position 4)
- A [hydrogen acceptor]: CHEBI:13193; formula R, charge 0; SMILES *
- H2O [water]: CHEBI:15377; formula H2O, charge 0; SMILES O
Right side:
- L-lysyl(4)-[histone H3]: GENERIC:15547; reactive part L-lysine residue (CHEBI:29969)
- formaldehyde: CHEBI:16842; formula CH2O, charge 0; SMILES C=O
- AH2 [hydrogen donor]: CHEBI:17499; formula H2R, charge 0; SMILES [H]*[H]
Reaction SMILES (left to right): *N[C@@H](CCCC[NH2+]C)C(*)=O.*.[H]O[H]>>*N[C@@H](CCCC[NH3+])C(*)=O.[H]C([H])=O.[H]*[H]
Status: approved, chemically balanced.
Cross-references: MetaCyc RXN66-608
Comment: RHEA:60256 part of RHEA:60244
Specific form of: N(6)-methyl-L-lysyl-[protein] + A + H2O = L-lysyl-[protein] + formaldehyde + AH2 (RHEA:59268)

Enzymes curated in Swiss-Prot (5 proteins, 3 organisms):
- Homo sapiens (Human): KDM1A, Lysine-specific histone demethylase 1A (O60341; physiological direction left-to-right; experimental; PMID:15620353, PMID:15811342, PMID:26214369, PMID:27292636); KDM1B, Lysine-specific histone demethylase 2 (Q8NB78; physiological direction left-to-right; experimental; PMID:30970244)
- Mus musculus (Mouse): Kdm1a, Lysine-specific histone demethylase 1A (Q6ZQ88; physiological direction left-to-right; by similarity); Kdm1b, Lysine-specific histone demethylase 1B (Q8CIG3; physiological direction left-to-right; by similarity)
- Rattus norvegicus (Rat): Kdm1a, Lysine-specific histone demethylase 1A (A0A8I6G2K8; physiological direction left-to-right; by similarity)

Literature: PMID:15811342, PMID:19624733
